Organism: Homo sapiens

Regulation collected from pathway and interaction resources:
- PRKN (E3 ubiquitin-protein ligase parkin) inhibits [this gene product] [BioGRID, SPIKE; PMID 17097639, 20418918]
- AR (Androgen receptor) regulates transcription of [this gene product] [HTRIdb; PMID 20610535]
- ETS1 (Protein C-ets-1) induces transcription of [this gene product] [ExTRI, NTNU.Curated, PAZAR, TRRUST, DoRothEA confidence A; PMID 22914732]
- FOXP3 (Forkhead box protein P3) regulates transcription of [this gene product] [HTRIdb; PMID 20554955]
- NR1I2 (Nuclear receptor subfamily 1 group I member 2) induces transcription of [this gene product] [HTRI, HTRIdb, DoRothEA confidence D; PMID 19129222]
- ZNF350 (Zinc finger protein 350) induces transcription of [this gene product] [ExTRI, TRRUST, DoRothEA confidence D; PMID 20926453]
- Small molecules without a cited paper, each acts on [this gene product]: 216239, 2179, 2733526, 31703, 4212, 42890 [CancerDrugsDB]
- Binding partners, no direction known: ACTN1 [HPRD, SPIKE; PMID 16713569]; ACTN2 [HPRD, SPIKE; PMID 16713569]; ATXN1 [HPRD, Lit-BM-17, SPIKE; PMID 16713569]; BAG6 [HPRD, SPIKE; PMID 16713569]; CHGB [HPRD, SPIKE; PMID 16169070, 16713569]; DDX6 [HINT, IntAct, SIGNOR; PMID 17392519, 26184334, 33961781, 35271311]; EGFR [NetPath, SPIKE; PMID 18602463]; GFI1B [HPRD, SPIKE; PMID 16713569]; IDH3B [HPRD, SPIKE; PMID 16713569]; KIFBP [HPRD, SPIKE; PMID 16713569]; LCP1 [HPRD, SPIKE; PMID 16115810, 17145710]; NCOA4 [HPRD, SPIKE; PMID 16713569]; PABPC1 [ELM, HINT, HPRD, IntAct, LMPID, Lit-BM-17, SPIKE; PMID 16554297, 20181956, 15663938, 17392519, 17145710]; PLS3 [HPRD, SPIKE; PMID 16115810, 17145710]; POLR1H [HPRD, SPIKE; PMID 16713569]; SH3GL2 [HINT, HPRD, IntAct, Lit-BM-17, SPIKE; PMID 16115810, 18602463, 16713569]; SH3GL3 [HINT, HPRD, IntAct, Lit-BM-17, SPIKE; PMID 16115810, 18602463, 16713569]; TDRD7 [HPRD, SPIKE; PMID 16713569]

Intercellular roles and location: intracellular
NetPath pathways: Epidermal growth factor receptor (EGFR)

Target: ATXN2
Identifier: Q99700
Protein name: Ataxin-2